GM2 + H2O <=> GA2 + N-Acetylneuraminate
KEGG reaction R06012

[Equation]
GM2 + H2O <=> GA2 + N-Acetylneuraminate

[Compounds]
- H2O (C00001, H2O)
- N-Acetylneuraminate (C00270, C11H19NO9)

[Enzymes]
- exo-alpha-sialidase (EC 3.2.1.18)

[Comment]
- Same as: R04634
